Pathway figure: Bisphenol-A-induced inactivation of the p53 axis underlying deregulation of proliferation kinetics, and cell death in non-malignant human breast epithelial cells
Paper: Bisphenol-A-induced inactivation of the p53 axis underlying deregulation of proliferation kinetics, and cell death in non-malignant human breast epithelial cells. Shanaz H. Dairkee, et al. Carcinogenesis. 2013 Mar;34(3):703-712. PMC3581603, Fig. 6
Automatic matches of the figure's words to Homo sapiens gene names (unchecked): BAX, MTOR, RPS6

Caption: Schematic model of BPA-induced cellular reprogramming and its reversal. We postulate that BPA exposure perturbs multiple regulatory hubs within target cells, thereby promoting the functional manifestation of well-accepted ‘hallmarks of cancer’ and culminating in the sustained propagation of finite-life non-malignant HRBECs. Green arrow represents activation; red ‘T’ denotes inhibition. Our findings support the antagonist effects of ER and p53 on cellular programs altered by BPA (depicted by large circles), each of which is associated with clinical breast cancer outcome. For example (i) cell survival—mediated by activation of the PI3K/AKT/mTOR pathway is known to result from estrogenic stimuli among others (). Activation of this pathway confers a poor prognosis (), as we demonstrated previously using a BPA-response gene signature (). (ii) Apoptosis evasion—a role for BPA in the inhibition of p53, and downstream effects on BAX expression is consistent with its estrogenic action. TP53 loss of function is a hallmark of all cancer in general. Specifically in breast cancer, p53 status identifies women at a high risk of disease-specific mortality among African-Americans () and other ethnicities. (iii) Cell cycle—analogous to estrogen-stimulated early G1 changes (), BPA exposure induces cyclin D, inactivates p21WAF1, facilitating cyclin E–Cdk2 activation and pRb inactivation in mid-to-late G1, allowing S phase entry to HRBECs. Overexpression of cell cycle progression genes is prognostic in breast cancer (). (iv) DNA replication—ERα interacts with PCNA to initiate DNA replication and repair (). Similarly, the MCM gene family required for DNA replication is frequently upregulated in various cancers, including breast tumors (). (v) Extended propagation potential—is often a prelude to in vitro cell immortalization and is a characteristic feature of tumor cells derived from aggressive high-grade breast cancer (). Our hypothesis predicts that BPA-induced aberrant gene expression alters the normal regulation of ER-responsive genes that influence pathways underlying tumorigenesis. As such, this model provides a molecular basis for BPA-promoted breast carcinogenesis and a mechanistically defined role for curcumin or curcumin-like agents in its prevention.
